Tbc1d21 (MGI:MGI:1921536)
Organism: Mus musculus
Type: Gene Ontology causal activity model

Annotated activities:
- Tbc1d21 has actin binding [direct assay: PMID 21128978]
Other statements:
- Tbc1d21 (located in acrosomal vesicle (part of sperm)) [direct assay: PMID 21128978]